(7Z)-octadecenoyl-CoA + O2 = (2E,7Z)-octadecadienoyl-CoA + H2O2
Rhea reaction RHEA:87103

Participants:
- (7Z)-octadecenoyl-CoA [(7Z)-octadecenoyl-CoA(4−)]: CHEBI:152050; formula C39H64N7O17P3S, charge -4; SMILES CCCCCCCCCC/C=C\CCCCCC(=O)SCCNC(=O)CCNC(=O)[C@H](O)C(C)(C)COP(=O)([O-])OP(=O)([O-])OC[C@H]1O[C@@H](n2cnc3c(N)ncnc32)[C@H](O)[C@@H]1OP(=O)([O-])[O-]
- O2 [dioxygen]: CHEBI:15379; formula O2, charge 0; SMILES O=O
- (2E,7Z)-octadecadienoyl-CoA [(2E,7Z)-octadecadi-2,7-enoyl-CoA(4−)]: CHEBI:232899; formula C39H62N7O17P3S, charge -4; SMILES CCCCCCCCCC/C=C\CCC/C=C/C(=O)SCCNC(=O)CCNC(=O)[C@H](O)C(C)(C)COP(=O)([O-])OP(=O)([O-])OC[C@H]1O[C@@H](n2cnc3c(N)ncnc32)[C@H](O)[C@@H]1OP(=O)([O-])[O-]
- H2O2 [hydrogen peroxide]: CHEBI:16240; formula H2O2, charge 0; SMILES OO
Reaction SMILES (left to right): CCCCCCCCCC/C=C\CCCCCC(=O)SCCNC(=O)CCNC(=O)[C@H](O)C(C)(C)COP(=O)([O-])OP(=O)([O-])OC[C@H]1O[C@@H](N2C=NC3=C2N=CN=C3N)[C@H](O)[C@@H]1OP(=O)([O-])[O-].O=O>>CCCCCCCCCC/C=C\CCC/C=C/C(=O)SCCNC(=O)CCNC(=O)[C@H](O)C(C)(C)COP(=O)([O-])OP(=O)([O-])OC[C@H]1O[C@@H](N2C=NC3=C2N=CN=C3N)[C@H](O)[C@@H]1OP(=O)([O-])[O-].[H]OO[H]
Status: preliminary, chemically balanced.
Comment: Inferred from experimental evidence in parent RHEA:78851.
Specific form of: a long-chain 2,3-saturated fatty acyl-CoA + O2 = a long-chain (2E)-enoyl-CoA + H2O2 (RHEA:78851)

Enzymes curated in Swiss-Prot (7 proteins, 7 organisms):
- Bos taurus (Bovine): ACOX1, Peroxisomal acyl-coenzyme A oxidase 1 (Q3SZP5; physiological direction left-to-right; by similarity)
- Cavia porcellus (Guinea pig): ACOX1, Peroxisomal acyl-coenzyme A oxidase 1 (Q9Z1N0; physiological direction left-to-right; by similarity)
- Homo sapiens (Human): ACOX1, Peroxisomal acyl-coenzyme A oxidase 1 (Q15067; physiological direction left-to-right; curator inference; PMID:17458872)
- Mus musculus (Mouse): Acox1, Peroxisomal acyl-coenzyme A oxidase 1 (Q9R0H0; physiological direction left-to-right; by similarity)
- Phascolarctos cinereus (Koala): ACOX1, Peroxisomal acyl-coenzyme A oxidase 1 (Q8HYL8; physiological direction left-to-right; by similarity)
- Pongo abelii (Sumatran orangutan) (Pongo pygmaeus abelii): ACOX1, Peroxisomal acyl-coenzyme A oxidase 1 (Q5RC19; physiological direction left-to-right; by similarity)
- Rattus norvegicus (Rat): Acox1, Peroxisomal acyl-coenzyme A oxidase 1 (P07872; physiological direction left-to-right; by similarity)

Literature: PMID:16826508
